One subsystem of Salb-GEM, a genome-scale metabolic model of Streptomyces albus J1074: 2 reactions and 4 genes.
The model file names no subsystems; reactions are grouped by the subsystem or pathway that their identifiers have in BiGG, VMH, KEGG or MetaCyc, so a group may be only a fragment of its pathway.

- D-Glucose 6-phosphate => 1L-myo-Inositol 1-phosphate in the cytoplasm. myo-Inositol-1-phosphate synthase (EC 5.5.1.4), encoded by XNR_0388 or XNR_2985. Included by getModelFromHomology
- CoA + Malonate semialdehyde + NAD+ => CO2 + NADH in the cytoplasm. methylmalonate-semialdehyde dehydrogenase (malonic semialdehyde) (EC 1.2.1.27), encoded by XNR_0154 or XNR_4241. Included by getModelFromHomology

Genes: XNR_0388, XNR_2985, XNR_0154, XNR_4241

Subsystem: Inositol Metabolism